Caption: Crosstalk between metacaspases and autophagy. Metacaspase and autophagy are known to be involved in regulating execution of developmental PCD. Depending on the type of tissue and model organism, they may have different roles in the pathway. For instance, type II metacaspase of Norway spruce, mcII-Pa, was demonstrated to be crucial for gradual disassembly of terminally differentiated cells of embryo suspensor via vacuolar PCD. mcII-Pa acts upstream to autophagy, and both metacaspase and autophagy prevent dying cells from early collapse and necrosis. Arabidopsis type II metacaspase AtMC9 is required at the very last stage of vacuolar PCD, post-mortem clearance of root xylem cells. It also has role in suppressing necrosis-inducing signaling from terminally differentiated cells to the surrounding cells by downregulating autophagic activity in the dying cells. Both plant metacaspases and autophagy are activated via NLR-dependent pathway upon pathogen infection. In both cases signaling leads to a hyper-sensitive response (HR) and might result in local lesion or runaway necrotic cell death. Interestingly, autophagy has antagonistic role in developing HR response: it is important for transducing the signal from NLR proteins in infected cells and at the same time aging-related autophagy is important for preventing the spread of runaway death of cells adjacent to the infection site. Likewise, metacaspases do not have a single function in HR response. Different metacaspases have antagonistic roles upon pathogen infection, for example, AtMC1 and AtMC9 have a pro-death role, while AtMC2 in complex with LSD1 acts as an AtMC1 inhibitor. AtMC9 might be involved in stimulating HR on different levels: by processing of cell death inducing peptide GRIM REAPER (GRI) upon oxidative stress and by cleaving cdc48a protein, which is important for removing excess NLR proteins from cells. Aging is associated with accumulation of damaged and/or misfolded proteins that tend to aggregate. Both metacaspases and autophagy participate in removing these aggregates. YCA1 metacaspase of Saccharomyces cerevisiae has been demonstrated to localize to protein aggregates and stimulate their proteasome-dependent degradation. A similar mechanism was proposed for the type I plant metacaspase AtMC1 (dashed arrow). Autophagy removes protein aggregates by delivering them to lytic compartments, such as lytic vacuole. Autophagic flux compensates for a decreased proteasomal activity (and vice versa), linking impacts of autophagy and metacaspase-dependent pathways on aging control
Paper: Metacaspases versus caspases in development and cell fate regulation. E A Minina, et al. Cell Death Differ. 2017 Aug;24(8):1314-1325. PMC5520449, F4
Pathway figure: Crosstalk between metacaspases and autophagy
